UBX domain containing
Organism: Homo sapiens
Source: HGNC, mainclass

Members (13):
ASPSCR1, FAF1, FAF2, NSFL1C, UBXN1, UBXN10, UBXN11, UBXN2A, UBXN2B, UBXN4, UBXN6, UBXN7, UBXN8